iRM23NL: Genome-scale metabolic model of Rothia mucilaginosa DSM20746 (BioModels MODEL2310240001): Glutathione metabolism
Organism: Rothia mucilaginosa ATCC 25296
4 reactions and 2 genes.

- Cys Gly + H2O -> L-Cysteine + Glycine in the cytosol. Alanyl aminopeptidase (cys-gly) (EC 3.4.11.1, 3.4.11.2, 3.4.11.23, 3.4.13.-, 3.4.13.18), encoded by ROTMU0001_RS05755.
- 6-Phospho-D-gluconate + Nicotinamide adenine dinucleotide phosphate -> CO2 + Nicotinamide adenine dinucleotide phosphate - reduced + D-Ribulose 5-phosphate in the cytosol. Phosphogluconate dehydrogenase (EC 1.1.1.351, 1.1.1.44), encoded by gndA [ROTMU0001_RS00175].
- Oxidized glutathione + H+ + Nicotinamide adenine dinucleotide phosphate - reduced -> 2 Reduced glutathione + Nicotinamide adenine dinucleotide phosphate in the cytosol. Glutathione oxidoreductase (EC 1.8.1.7), no gene assigned.
- Oxidized glutathione + Hydrogen sulfide + Sulfite -> 2 Reduced glutathione + Thiosulfate in the cytosol. Thiosulfate Reductase (EC 2.8.1.3), no gene assigned.